Level of organisation: Molecular
Cell type: eukaryotic cell
Component: process protein binding (GO:0005515), object electrophilic reagant (CHEBI:59739), action increased
Downstream events: Increased, secretion of proinflammatory mediators; Increase, Allergic Respiratory Hypersensitivity Response; Activation, Dendritic Cells; Activation, Keratinocytes
Taxa (evidence): human, guinea pig, mouse
Life stages: All life stages (high)
Sex: Unspecific (high)

Name: Covalent Binding, Protein
Key event 396, AOP-Wiki

Part of:
- Covalent Binding, Protein, leading to Increase, Allergic Respiratory Hypersensitivity Response (AOP 39, as molecular initiating event)
- Covalent Protein binding leading to Skin Sensitisation (AOP 40, as molecular initiating event)

How it works:
The molecular initiating event is covalent binding of electrophilic chemical species with selected nucleophilic molecular sites of action in proteins generating immunogenic neoantigens through a process termed haptenisation[1];[2]. In contrast to receptor-mediated chemical interactions electrophiles are not specific with regard to their molecular target. Moreover, some chemicals are able to react with several different nucleophilic chemical substituents. Therefore, the identification of the specific target protein is not considered to be critical. Moreover, it is recognized that reactivity measured with a particular nucleophilic target or model nucleophile does not necessarily reflect a specific chemical reaction, as many reactions target the same chemical substituent[3]. For toxicological endpoints for which protein binding is important, the biological nucleophile is assumed to be selected amino acids. The exact extent of adduct formation to each amino acid is dependent on the relative hardness / softness of the electrophile and nucleophile[3]. The inability to identify the exact biological nucleophile is deemed less important than information regarding the electrophile. As noted in the hard-soft acid base theory, a soft electrophile will have a relative preference for a soft nucleophile; while a hard electrophile will have a relative preference for a hard nucleophile. As a consequence, for a series of electrophiles assigned to the same mechanistic cluster within a particular domain, the relative rates of reactivity between each electrophile and any nucleophile will remain the same. In other words, while absolute reactivity may vary with protocols, relative reactivity will usually not vary significantly[3]. Binding experiments with small model nucleophiles reveal that, within a particular reaction within a mechanism, the rate of reactivity varies markedly. Moreover, while some compounds appear to bind exclusively with thiol or amine, others bind to a variety of nucleophiles. However, an electrophile is most likely to exhibit a preference for a particular nucleophile. In more complex systems, nucleophilic target preferences may be masked by other factors. It is self-evident that the number of cysteine and lysine residues within a protein will impact target probability. For example, for serum albumin, a major serum protein, 10% of the amino acid residues are lysine but albumin has very few free cysteine residues. Also, it is self-evident that a target site (e.g. cysteine or lysine) which is located on an exposed surface of a protein is more likely to react with an electrophile than one that is located within a grove or fold of a protein. Such steric constraints are imposed by the primary structure (i.e. amino acid sequence) of the peptide or protein, as well as the secondary and tertiary structure of proteins imposed by disulfide bridges, and folding and coiling. Similarly, the microenvironment of the reaction site (e.g. hydrophilic versus hydrophobic) may affect the probability of a particular reaction. Free cysteine residues are more abundant in proteins in the aqueous cytosol than in the non- aqueous biomembranes [4]. An ancillary event in identifying protein-binding is metabolism and/or abiotic transformation (e.g. autoxidation)[5].

How it is measured or detected:
In silico models, including physiological-based pharmacokinetic models and traditional structure activity ones, as well as in vitro and in vivo experimental approaches exist.
In silico Methods
It is generally recognized that reaction-based methods, as opposed to other means of defining chemical similarity, allow for easier interpretation and provide greater confidence in their use[6]. Chemical reactions related to covalent protein binding have recently been reviewed[7];[8];[9]. Measurements and estimations of reactivity have also recently been reviewed[1];[3]. Computational or in silico techniques to predict chemical reactivity have been developed; they vary in complexity from the relatively simple approach of forming chemical categories from 2D structural alerts (i.e. SARs for qualitative identification of chemical sub-structures with the potential of being reactive), such as used in the Organisation for Economic Co-Operation and Development (OECD)QSAR Toolbox[10] to QSAR models (i.e. quantitative prediction of relative reactivity) as described by Schwöbel et al.[11].
In Chemico Protocols and Databases
While methionine, histidine, and serine all possess nucleophilic groups that are found in skin proteins, the –SH group of cysteine and the ε-NH2 group of lysine are the most often studied. Soft electrophilic interactions involving the thiol group can be modelled with small molecules. Glutathione (GSH; L-γ-glutamyl-L-cysteinyl-glycine) is the most widely used model nucleophile in soft electrophilic reactivity assays. Typically, chemicals are incubated with GHS and, after a defined reaction time, the concentration of free thiol groups is measured. Such depletion based assays assume adduct formation, which is typically not confirmed. Good relationships between GSH reactivity and toxicity have been demonstrated. Examples of this method can be found in the literature[3];[12];[13];[14]. Recently, OECD adopted the new Test Guideline (TG) No442C: In chemico skin sensitisation – Direct Peptide Reactivity Assay (DPRA). This method quantifies the reactivity of chemicals towards model synthetic peptides containing either lysine or cysteine[15]. The DPRA protocol can be found in the EURL ECVAM Database Service on Alternative Methods to animal experimentation (DB-ALM): Protocol No154 for Direct Peptide Reactivity Assay (DPRA) for skin sensitisation testing[16]. The importance of reaction chemistry for sensitisation indicates that identification of the reaction limited chemical spaces is critical for using the proposed AOP. Systematic databases for reaction-specific chemical spaces are being developed. For example, in chemico databases reporting measurements of reactive potency currently exist for Michael acceptors ([14];[17];[18]). The use of model nucleophiles containing primary amino (–NH2) groups, such as in the amino acids lysine are less well-documented, with the principle of measuring relative reactivity being the same as for thiol[1].
Respiratory Sensitizers
Both respiratory and skin sensitizers are detected by in vitro and in silico methods used to measure electrophilic binding to proteins and peptides. (Basketter et al., 2017) The rate of covalent binding can also be measured. (Natsch and Gfeller, 2008) Dik et al. modified the DPRA protocol to include two peptide depletion measurement time points, and added high-performance liquid chromatography mass spectrometry (MS) analysis of reaction products, which improved predictive capacity. (Dik et al., 2016) Other authors have worked to investigate the binding of diisocyanates in vapor and liquid phases with LC/MS, MS/MS, and ELISA, as well as, Western blot. (Wisnewski et al., 2013a, 2013b, Hettick et al., 2012, Hopkins et al., 2005, Hettick and Siegel, 2011)
Overview table: How it is measured or detected
Method(s) | Reference | URL | Regulatory Acceptance | Validated | Non Validated
Direct Peptide Reactivity Assay (DPRA) | TG 442C | [1] | X | X |
DB-ALM | [2]

Taxonomic applicability:
The OECD 2012 document does not indicate in vivo assays that measure covalent protein binding.

References:
- ↑ 1.0 1.1 1.2 1.3 Gerberick F, Aleksic M, Basketter D, Casati S, Karlberg AT, Kern P, Kimber I, Lepoittevin JP, Natsch A, Ovigne JM, Rovida C, Sakaguchi H and Schultz T. 2008. Chemical reactivity measurement and the predictive identification of skin sensitisers. Altern. Lab. Anim. 36: 215-242.
- ↑ Karlberg AT, Bergström MA, Börje A, Luthman K and Nilsson JL. 2008. Allergic contact dermatitis- formation, structural requirements, and reactivity of skin sensitizers. Chem. Res. Toxicol. 21: 53-69.
- ↑ 3.0 3.1 3.2 3.3 3.4 3.5 Schwöbel JAH, Koleva YK, Bajot F, Enoch SJ, Hewitt M, Madden JC, Roberts DW, Schultz TW and Cronin MTD. 2011. Measurement and estimation of electrophilic reactivity for predictive toxicology. Chem. Rev. 111: 2562-2596.
- ↑ Hopkins JE, Naisbitt DJ, Kitteringham NR, Dearman RJ, Kimber I and Park BK. 2005. Selective haptenation of cellular or extracellular proteins by chemical allergens: Association with cytokine polarization. Chem. Res. Toxicol. 18: 375-381.
- ↑ Lepoittevin JP. 2006. Metabolism versus chemical transformation or pro-versus prehaptens? Contact Dermatitis 54: 73-74.
- ↑ Freidig AP and Hermens JLM. 2001. Narcosis and chemical reactivity QSARs for acute toxicity. Quant. Struct. Act. Rel. 19: 547-553.
- ↑ Roberts DW, Aptula AO, Patlewicz G, Pease C. 2008. Chemical reactivity indices and mechanism-based read-across for non-animal based assessment of skin sensitisation potential. J.Appl. Toxicol. 28: 443-454.
- ↑ Enoch SJ, Ellison CM, Schultz TW, Cronin MTD. 2011. A review of the electrophilic reaction chemistry involved on covalent protein binding relevant to toxicity. Crit. Rev. Toxicol. 41: 783– 802.
- ↑ 9.0 9.1 OECD 2011. Report of the Expert Consultation on Scientific and Regulatory Evaluation of Organic Chemistry-based Structural Alerts for the Identification of Protein-binding Chemicals. OECD Environment, Health and Safety Publications Series on Testing and Assessment No. 139. ENV/JM/MONO(2011).
- ↑ Basketter DA, Pease C, Kasting G, Kimber I, Casati S, Cronin MTD, Diembeck W, Gerberick F, Hadgraft J, Hartung J, Marty JP, Nikolaidis E, Patlewicz G, Roberts DW, Roggen E, Rovida C, van de Sandt J. 2007. Skin sensitisation and epidermal disposition: The relevance of epidermal disposition for sensitisation hazard identification and risk assessment. The report of ECVAM workshop 59. Altern. Lab. Anim. 35: 137-154.
- ↑ Schwöbel J, Wondrousch D, Koleva YK, Madden JC, Cronin MTD, Schüürmann G. 2010. Prediction of Michael type acceptor reactivity toward glutathione. Chem. Res. Toxicol. 23: 1576-1585.
- ↑ Kato H, Okamoto M, Yamashita K, Nakamura Y, Fukumori Y, Nakai K, Kaneko H. 2003. Peptide-binding assessment using mass spectrometry as a new screening method for skin sensitization. J. Toxicol. Sci. 28: 19-24.
- ↑ Schultz TW, Yarbrough JW, Woldemeskel M. 2005. Toxicity to Tetrahymena and abiotic thiol reactivity of aromatic isothiocyanates. Cell. Biol. Toxicol. 21: 181-189.
- ↑ 14.0 14.1 Böhme A, Thaens D, Paschke A, Schüürmann G. 2009. Kinetic glutathione chemoassay to quantify thiol reactivity of organic electrophiles – Application to α, β-unsaturated ketones, acrylates, and propiolates, Chem. Res. Toxicol. 22: 742-750.
- ↑ OECD. Test No 442C: In chemico skin sensitisation: Direct Peptide Reactivity Assay (DPRA). 2015. OECD Guidelines for the Testing of Chemicals, Section 4: Health Effects, OECD Publishing. Doi 10.1787/9789264229709-en.
- ↑ EURL ECVAM DB-ALM. Protocol No154: Direct Peptide Reactivity Assay for skin sensitisation testing. Available on: http://ecvam-dbalm.jrc.ec.europa.eu/.
- ↑ Yarbrough JW and Schultz TW. 2007. Abiotic sulfhydryl reactivity: A predictor of aquatic toxicity for carbonyl-containing α,β-unsaturated compounds. Chem. Res. Toxicol. 20: 558-562.
- ↑ Roberts DW and Natsch A. 2009. High throughput kinetic profiling approach for covalent binding to peptides: Application to skin sensitisation potency of Michael acceptor electrophiles. Chem. Res. Toxicol. 22: 592-603.
- ↑ Karlberg AT, Bergström MA, Börje A, Luthman K, Nilsson JL. 2008. Allergic contact dermatitisformation, structural requirements, and reactivity of skin sensitizers. Chem. Res. Toxicol. 21: 53-69.
- ↑ 20.0 20.1 Adler S, Basketter D, Creton S, Pelkonen O, van Benthem J, Zuang V, Andersen KE, Angers-Loustau A, Aptula A, Bal-Price A, Benfenati E, Bernauer U, Bessems J, Bois FY, Boobis A, Brandon E, Bremer S, Broschard T, Casati S, Coecke S, Corvi R, Cronin M, Daston G, Dekant W, Felter S, Grignard E, Gundert-Remy U, Heinonen T, Kimber I, Kleinjans J, Komulainen H, Kreiling R, Kreysa J, Leite SB, Loizou G, Maxwell G, Mazzatorta P, Munn S, Pfuhler S, Phrakonkham P, Piersma A, Poth A, Prieto P, Repetto G, Rogiers V, Schoeters G, Schwarz M, Serafimova R, Tähti H, Testai E, van Delft J, van Loveren H, Vinken M, Worth A, Zaldivar JM.2011. Alternative (non-animal) methods for cosmetics testing: current status and future prospects-2010. Arch Toxicol.85(5):367-485.
- ↑ OECD. 2012. The Adverse Outcome Pathway for Skin Sensitisation Initiated by Covalent Binding to Proteins. Part 1: Scientific Evidence. Series on Testing and Assessment No. 168.
- ↑ 22.0 22.1 Lepoittevin JP, Basketter DA, Goossens A and Karlberg AT (eds) 1998. Allergic contact dermatitis: the molecular basis. Springer, Berlin.
- ↑ Vocanson M, Hennino A, Rozieres A, Poyet G, Nicolas JF. 2009. Effector and regulatory mechanisms in allergic contact dermatitis. Allergy 64: 1699-1714.
- ↑ Aeby P, Ashikaga T, Bessou-Touya S, Schapky A, Geberick F, Kern P, Marrec-Fairley M, Maxwell G, Ovigne JM, Sakaguchi H, Reisinger K, Tailhardat M, Martinozzi-Teisser S and Winkler P. 2010. Identifying and characterizing chemical skin sensitizers without animal testing; Colipa’s research and methods development program. Toxicol. In Vitro 24: 1465-1473.
- ↑ Basketter DA and Kimber I. 2010. Contact hypersensitivity. In: McQueen, C.A. (ed) Comparative Toxicology Vol. 5, 2nd Ed. Elsevier, Kidlington, UK, pp. 397-411.
BASKETTER, D., POOLE, A. & KIMBER, I. 2017. Behaviour of chemical respiratory allergens in novel predictive methods for skin sensitisation. Regul Toxicol Pharmacol, 86, 101-106.
DIK, S., RORIJE, E., SCHWILLENS, P., VAN LOVEREN, H. & EZENDAM, J. 2016. Can the Direct Peptide Reactivity Assay Be Used for the Identification of Respiratory Sensitization Potential of Chemicals? Toxicol Sci, 153, 361-71.
HETTICK, J. M. & SIEGEL, P. D. 2011. Determination of the toluene diisocyanate binding sites on human serum albumin by tandem mass spectrometry. Anal Biochem, 414, 232-8.
HETTICK, J. M., SIEGEL, P. D., GREEN, B. J., LIU, J. & WISNEWSKI, A. V. 2012. Vapor conjugation of toluene diisocyanate to specific lysines of human albumin. Anal Biochem, 421, 706-11.
HOLSAPPLE, M. P., JONES, D., KAWABATA, T. T., KIMBER, I., SARLO, K., SELGRADE, M. K., SHAH, J. & WOOLHISER, M. R. 2006. Assessing the potential to induce respiratory hypersensitivity. Toxicol Sci, 91, 4-13.
HOPKINS, J. E., NAISBITT, D. J., KITTERINGHAM, N. R., DEARMAN, R. J., KIMBER, I. & PARK, B. K. 2005. Selective haptenation of cellular or extracellular protein by chemical allergens: association with cytokine polarization. Chem Res Toxicol, 18, 375-81.
LALKO, J. F., KIMBER, I., GERBERICK, G. F., FOERTSCH, L. M., API, A. M. & DEARMAN, R. J. 2012. The direct peptide reactivity assay: selectivity of chemical respiratory allergens. Toxicol Sci, 129, 421-31.
NATSCH, A. & GFELLER, H. 2008. LC-MS-based characterization of the peptide reactivity of chemicals to improve the in vitro prediction of the skin sensitization potential. Toxicol Sci, 106, 464-78.
WISNEWSKI, A. V., LIU, J. & REDLICH, C. A. 2013a. Connecting glutathione with immune responses to occupational methylene diphenyl diisocyanate exposure. Chem Biol Interact, 205, 38-45.
WISNEWSKI, A. V., MHIKE, M., HETTICK, J. M., LIU, J. & SIEGEL, P. D. 2013b. Hexamethylene diisocyanate (HDI) vapor reactivity with glutathione and subsequent transfer to human albumin. Toxicol In Vitro, 27, 662-71.